Organism: Mus musculus
Source: miRTarBase
Content: experimentally tested microRNA to target interactions; genes are those of the organism named

Weak evidence from HITS-CLIP, PMID 21258322 (4):
- Gpr146 (G protein-coupled receptor 146)
- Tmem278 (transmembrane protein 278)
- Ptpre (protein tyrosine phosphatase receptor type E)
- Synrg (synergin, gamma)

Weak evidence from HITS-CLIP, PMID 23142080 (4):
Edil3, Atp6ap2, Ube2k, Npm3

Weak evidence from HITS-CLIP, PMID 23597149 (1):
Stk10

Weak evidence from HITS-CLIP, PMID 25083871 (2):
Aff1 Lrrc58

microRNA: mmu-miR-682
